Regulated operon: cwlH
Organism: Bacillus subtilis 168
Source: DBTBS 4.1

Genes
Genes Synonyms Direction Genome position Function COG ID
cwlH yqeE - 2648903..2649655 COG5632M

Operon evidence: Northern blotting (0.8 kb transcript)
Reference: Nugroho FA, et al. (1999)

Promoters

Binding factor Regulation Location Absolute position Binding seq.(cis-element) Experimental evidence
GerE Positive -160:-140 2649808..2649828 CCCAACTTAGGTGATGTCAGG Nugroho FA, et al. (1999): RG PE HM
SigK Promoter -40:+14 2649656..2649709 AAAGGCTGTCCATCTCTCTGTTTTCTGCATTCTTATTAATAGGGAGGGATAGAA Nugroho FA, et al. (1999): RG PE HM

Terminator

Terminator sequence Absolute position Position from stop codon Free energy [kcal/mol] Downstream of
ACGGATAACCTGTTTCCAGTGCGGATTCAGGTTATTTTCTTTTCTTTGG
     >>>>>>>>>>>>     <<<<<<<<<<<<
2648857..2648885
18..46
-16.5
cwlH
